Relations of Homo sapiens TAB3 in PhosphoSitePlus, through Pathway Commons

TAB3 has its phosphorylation controlled by MAPKAPK2 [PMID 18021073, 18669648, 23186163, 23749302, 27009840]; MAPKAPK3 [PMID 18021073, 18669648, 23186163, 23749302, 27009840].